acetylglutamate kinase
KEGG ortholog K00930
Symbol: argB
EC: 2.7.2.8

## Reactions catalysed
* ATP + N-Acetyl-L-glutamate <=> ADP + N-Acetyl-L-glutamate 5-phosphate (R02649)

## Pathways
* Arginine biosynthesis (map00220)
* Metabolic pathways (map01100)
* Biosynthesis of secondary metabolites (map01110)
* 2-Oxocarboxylic acid metabolism (map01210)
* Biosynthesis of amino acids (map01230)

## Modules
* Ornithine biosynthesis, glutamate => ornithine (M00028)

## Functional classification
* Enzymes > 2. Transferases > 2.7  Transferring phosphorus-containing groups > 2.7.2  Phosphotransferases with a carboxy group as acceptor > 2.7.2.8  acetylglutamate kinase

## Genes in model organisms
* Arabidopsis thaliana (thale cress): NAGK
* Escherichia coli K-12 MG1655: argB
* Bacillus subtilis subsp. subtilis 168: argB
* Oryza sativa japonica (Japanese rice): 4330205, 4336590
* Mycobacterium tuberculosis H37Rv: argB
* Pseudomonas aeruginosa PAO1: argB
* Synechocystis sp. PCC 6803: argB

## Cross-references
* COG: COG0548
* GO: 0003991

## References
* Parsot C et al. Nucleotide sequence of Escherichia coli argB and argC genes: comparison of N-acetylglutamate kinase and N-acetylglutamate-gamma-semialdehyde dehydrogenase with homologous and analogous enzymes. Gene 68:275-83 (1988) PMID:2851495
